Processing and trafficking of amyloid precursor protein (APP) through the endolysosomal pathway
Transmissible Endosomal Intoxication: A Balance between Exosomes and Lysosomes at the Basis of Intercellular Amyloid Propagation. Anaïs Bécot, et al. Biomedicines. 2020 Aug;8(8):272. PMC7459801, F1

Processing and trafficking of amyloid precursor protein (APP) through the endolysosomal pathway. (A) Canonical processing of APP. Under physiological conditions, APP is preferentially processed through the non-amyloidogenic pathway (left panel). During non-amyloidogenic processing, APP undergoes a first cleavage by the α-secretase (mainly ADAM10) within the Aβ domain (red portion) that releases a soluble sAPPα fragment and the membrane-anchored C83 fragment (also called CTFα). The γ-secretase complex then cleaves C83 resulting in the release of a small P3 peptide and the intracellular APP intracellular domain (AICD) fragment. The amyloidogenic pathway (right panel) is responsible for the production of Aβ. Under physiological conditions, this pathway is active but only a minority of the total APP is processed this way, during AD however, the metabolism of amyloids by this pathway is increased. The amyloidogenic pathway involves a first cleavage of APP by the β-secretase (BACE1) that produces a soluble sAPPβ fragment and a membrane-anchored C99 fragment (or CTFβ). The γ-secretase complex then cleaves C99 and generates the intracellular AICD fragment and the amyloidogenic Aβ fragment, of which Aβ40 and Aβ42 are the most important Aβ species associated with Alzheimer’s disease (AD). The distinct cleavage sites on the APP sequence are indicated in black. The two canonical pathways for APP processing not only rely on different secretases but also occur at distinct cellular locations. (B) Trafficking of APP and its cleavage products. After synthesis, APP is translocated in the ER where its N-terminal signal peptides are cleaved. APP is then transported to the Golgi apparatus to undergo different post-translational modifications that lead to the mature form of APP. From the Golgi apparatus, APP can reach the plasma membrane via the secretory pathway (a) where it is either processed by the non-amyloidogenic pathway (not described here) or internalized. Upon clathrin-dependent endocytosis from the plasma membrane or via anterograde transport (dashed arrow) APP is targeted towards endosomal compartments (b) where processing by the amyloidogenic pathway mainly takes place. From the early endosomes, APP and C99 can be recycled to the plasma membrane via recycling endosomes (c) or processed to the Golgi apparatus via retromer-mediated transport (d) or remain in early endosomes that mature into multivesicular bodies (MVBs). The cleavage of C99 at the PM (PSEN1) or in endosomal compartments (PSEN2 mainly) generates different Aβ species, rather Aβ40 at the plasma membrane and Aβ42 intracellularly. Within MVBs, APP/C99 can be further processed or sorted onto ILVs in order to be degraded by lysosomal enzymes within the endolysosome (e). Alternatively, MVBs can fuse with the plasma membrane to release their luminal content; Aβ and C99/APP-associated exosomes (f). The localization of the APP secretases in this scheme represents the place where they are mainly catalytically active and facilitate the processing of APP.

Automatic matches of the figure's words to Homo sapiens gene names (unchecked): APP, PSEN1, BACE1, PSEN2
Automatic matches of the figure's words to Mus musculus gene names (unchecked): App, Psen1, Bace1, Psen2
